A compound

Properties
- Formula: C15H22O5
- Exact mass: 282.1467
- Mol weight: 282.33

Classification
- Phytochemical compounds > Terpenoids > Sesquiterpenoids (C15) > Pseudoguaianolide

The compound described above: Hymenoxon
KEGG compound C09482

Cross-references
- CAS: 57377-32-9
- PubChem: 11673
- KNApSAcK: C00003304
- NIKKAJI: J15.194G
